MNXR154778: Metabolism (Formation/Degradation) of AsntyrPhe

Reaction: L-asparagine (MNXM1107821) + L-phenylalanine (MNXM741664) + L-tyrosine (MNXM76) = Asparaginyl-Tyrosyl-Phenylalanine (MNXM744644) + 2 H2O (WATER)
Mass and charge balanced.
Compounds:
- L-asparagine (MNXM1107821; chebi:58048), C4H8N2O3, charge 0, SMILES NC(=O)C[C@H]([NH3+])C(=O)[O-]
- L-phenylalanine (MNXM741664; chebi:58095), C9H11NO2, charge 0, SMILES [NH3+][C@@H](CC1=CC=CC=C1)C(=O)[O-]
- L-tyrosine (MNXM76; chebi:58315), C9H11NO3, charge 0, SMILES [NH3+][C@@H](CC1=CC=C(O)C=C1)C(=O)[O-]
- Asparaginyl-Tyrosyl-Phenylalanine (MNXM744644; biggM:asntyrphe), C22H26N4O6, charge 0, SMILES NC(=O)C[C@@H](N)C(=O)N[C@@H](CC1=CC=C(O)C=C1)C(=O)N[C@H](CC1=CC=CC=C1)C(=O)O
- H2O (WATER; mnx:WATER), H2O, charge 0, SMILES [H]O[H]

The same reaction in each source database:
- BiGG ASNTYRPHEr (Metabolism (Formation/Degradation) of AsntyrPhe): L-Asparagine + L-Phenylalanine + L-Tyrosine = 2 H2O H2O + Asparaginyl-Tyrosyl-Phenylalanine
- VMH ASNTYRPHEr: 2 Water + Asparaginyl-Tyrosyl-Phenylalanine => L-asparagine + L-tyrosine + L-phenylalanine
